MNXR120472: reaction in the MetaNetX namespace

Reaction: NAD(P) + 7-hydroxy-pre-bikaverin = NAD(P)H + 7,10-diketo-pre-bikaverin
Not balanced or not checked.
EC numbers: 1.1.1

The same reaction in each source database:
- MetaCyc RXN-16886: 7-hydroxy-pre-bikaverin + NAD(P)+ => 7,10-diketo-pre-bikaverin + NAD(P)H + 3 H+
- ModelSEED rxn44354: NAD-P-OR-NOP + 7-hydroxy-pre-bikaverin = 3 H+ + NADH-P-OR-NOP + 7,10-diketo-pre-bikaverin
